Tetrahydrofolate interconversion in Thiobacillus denitrificans (strain ATCC 25259 / T1)

Class: One-carbon metabolism

Member: Bifunctional protein FolD, gene folD (Tbd_0689), UniProt Q3SKX9, EC 1.5.1.5, 3.5.4.9
  (6R)-5,10-methylene-5,6,7,8-tetrahydrofolate + NADP(+) = (6R)-5,10-methenyltetrahydrofolate + NADPH [RHEA:22812]
  (6R)-5,10-methenyltetrahydrofolate + H2O = (6R)-10-formyltetrahydrofolate + H(+) [RHEA:23700]
  Evidence for the pathway: by sequence model
Member: Serine hydroxymethyltransferase, gene glyA (Tbd_2165), UniProt Q3SGX5, EC 2.1.2.1
  (6R)-5,10-methylene-5,6,7,8-tetrahydrofolate + glycine + H2O = (6S)-5,6,7,8-tetrahydrofolate + L-serine [RHEA:15481]
  Cofactors: pyridoxal 5'-phosphate
  Location: Cytoplasm
  Evidence for the pathway: by sequence model
